Succinate semialdehyde + Hydrogen cyanide + Ammonia <=> gamma-Amino-gamma-cyanobutanoate + H2O
KEGG reaction R01650

Equation
Succinate semialdehyde + Hydrogen cyanide + Ammonia <=> gamma-Amino-gamma-cyanobutanoate + H2O

Compounds
H2O (C00001, H2O)
Ammonia (C00014, NH3)
Succinate semialdehyde (C00232, C4H6O3)
Hydrogen cyanide (C01326, CHN)
gamma-Amino-gamma-cyanobutanoate (C05715, C5H8N2O2)

Substrate-product pairs
Succinate semialdehyde / gamma-Amino-gamma-cyanobutanoate (RC00576)
Hydrogen cyanide / gamma-Amino-gamma-cyanobutanoate (RC00598)

Pathways
Cyanoamino acid metabolism (map00460)
Metabolic pathways (map01100)

Comment
multi-step reaction
possibly intermediate (Schiff base)
